Pathway figure: Pathway diagram of the cyanobacterial core metabolic network
Paper: The diversity of cyanobacterial metabolism: genome analysis of multiple phototrophic microorganisms. Christian Beck, et al. BMC Genomics. 2012;13:56-56. PMC3369817, F8
Candidate Homo sapiens genes, from OCR of the figure and alias matching: GPI, TKT, RPE, GAPDH, PEPC, CS, CIT, MAL

Caption: A pathway diagram of the cyanobacterial core metabolic network. Black boxes indicate enzymes whose corresponding CLOGs are associated with all 16 cyanobacterial strains. Grey boxes correspond to enzymes that are not annotated for one or more strains.
